ethanolamine O-sulfate
Rattus norvegicus, Comparative Toxicogenomics Database, MeSH C020619

Ethanolamine O-sulfate results in decreased activity of protein:
- Abat (PMID 3933514)
